sjd_map (SBML model, repository Nurtal/IDT_SjS_map) (part 4 of 5)

Created with CaSQ 1.4.4

- NFKB1_rna: level 1 if RELANFKB1_complex = 1; otherwise 0
   inputs: RELANFKB1_complex (activates)
- NFKB2_rna: level 1 if RELANFKB1_complex = 1; otherwise 0
   inputs: RELANFKB1_complex (activates)
- Lymphoid_organ_development_phenotype: level 1 if NFKB2RELB_complex = 1 or CX3CL1CX3CR1_complex = 1; otherwise 0
   inputs: NFKB2RELB_complex (activates), CX3CL1CX3CR1_complex (activates)
- EDARADD: level 1 if EDAEDAR_complex = 1; otherwise 0
   inputs: EDAEDAR_complex (activates)
   https://reactome.org/content/detail/R-HSA-5668541
- IL15: level 1 if RELANFKB1_complex = 1 or CpG_DNATLR9_complex = 1 or TLR7ssRNA_complex = 1; otherwise 0
   inputs: RELANFKB1_complex (activates), CpG_DNATLR9_complex (activates), TLR7ssRNA_complex (activates)
   PMID 30671484, PMID 30671484
- IRF7_Cell: level 1 if IRF7_rna = 1; otherwise 0
   inputs: IRF7_rna (activates)
- IRF7_nucleus: level 1 if IRF7_Cell = 1 and IKBKETBK1_complex = 1; otherwise 0
   inputs: IRF7_Cell (activates), IKBKETBK1_complex (activates)
   https://reactome.org/content/detail/R-HSA-168164 https://reactome.org/content/detail/R-HSA-937061 https://reactome.org/content/detail/R-HSA-975155
- TRAF3: level 1 if TICAM1 = 1 or MAVS = 1; otherwise 0
   inputs: TICAM1 (activates), MAVS (activates)
   https://reactome.org/content/detail/R-HSA-936440 https://reactome.org/content/detail/R-HSA-168164 https://reactome.org/content/detail/R-HSA-937061
- TICAM1: level 1 if TLR3dsRNAPolyIC_complex = 1 or TICAM2 = 1; otherwise 0
   inputs: TLR3dsRNAPolyIC_complex (activates), TICAM2 (activates)
   https://reactome.org/content/detail/R-HSA-168164 https://reactome.org/content/detail/R-HSA-168898 https://reactome.org/content/detail/R-HSA-937061
- MAP3K7_phosphorylated: level 1 if TAB1TAB2TAB3_complex = 1; otherwise 0
   inputs: TAB1TAB2TAB3_complex (activates)
- STAT1: level 1 if HDAC3 = 1; otherwise 0
   inputs: HDAC3 (activates)
- IFNA_Secreted_molecules: level 1 if TLR7ssRNA_complex = 1 or CpG_DNATLR9_complex = 1 or IRF3 = 1 or IRF5_nucleus = 1 or IRF7_nucleus = 1; otherwise 0
   inputs: TLR7ssRNA_complex (activates), CpG_DNATLR9_complex (activates), IRF3 (activates), IRF5_nucleus (activates), IRF7_nucleus (activates)
   PMID 30671484
- IFNB1_Secreted_molecules: level 1 if IRF7_nucleus = 1 or IRF1_nucleus = 1 or IRF5_nucleus = 1; otherwise 0
   inputs: IRF7_nucleus (activates), IRF1_nucleus (activates), IRF5_nucleus (activates)
- PI3K: level 1 if (IFNAIFNAR_complex = 1 or TLR3dsRNAPolyIC_complex = 1 or CX3CL1CX3CR1_complex = 1 or PTK2 = 1 or IFNBIFNAR_complex = 1) and PTPN6 = 0; otherwise 0
   inputs: IFNAIFNAR_complex (activates), TLR3dsRNAPolyIC_complex (activates), CX3CL1CX3CR1_complex (activates), PTK2 (activates), PTPN6 (inhibits), IFNBIFNAR_complex (activates)
   PMID 34149728
- JAK3_phosphorylated: level 1 if (IL7IL7R_complex = 1 or IL2IL2R_complex = 1 or IL21IL21R_complex = 1 or IL15R_complex = 1) and PTK2B = 0 and SOCS2 = 0 and SOCS1 = 0 and SOCS3 = 0; otherwise 0
   inputs: IL7IL7R_complex (activates), IL2IL2R_complex (activates), PTK2B (inhibits), SOCS2 (inhibits), SOCS1 (inhibits), SOCS3 (inhibits), IL21IL21R_complex (activates), IL15R_complex (activates)
   PMID 34224936
   https://reactome.org/content/detail/R-HSA-1266695
- STAT5AB_phosphorylated: level 1 if JAK3_phosphorylated = 1; otherwise 0
   inputs: JAK3_phosphorylated (activates)
   https://reactome.org/content/detail/R-HSA-1266695
- T_Cell_ActivationDifferentiation_phenotype: level 1 if TOX = 1 or CD40_rna = 1 or CD8086 = 1 or ICAM1_rna = 1 or IL2 = 1 or IL4 = 1 or IL5 = 1 or IL1B = 1 or IL12 = 1 or IL15 = 1 or IL21 = 1; otherwise 0
   inputs: TOX (activates), CD40_rna (activates), CD8086 (activates), ICAM1_rna (activates), IL2 (activates), IL4 (activates), IL5 (activates), IL1B (activates), IL12 (activates), IL15 (activates), IL21 (activates)
- TOX: level 1 if STAT1_space_homodimer_phosphorylated = 1; otherwise 0
   inputs: STAT1_space_homodimer_phosphorylated (activates)
- STAT4_phosphorylated: level 1 if JAK2_phosphorylated = 1; otherwise 0
   inputs: JAK2_phosphorylated (activates)
- SYK_phosphorylated: level 1 if (LYN_phosphorylated = 1 or AgIgGFCGR1A_complex = 1 or AgIgGFCGR2A_complex = 1 or AgIgGFCGR3A_complex = 1) and PTPN6 = 0 and MHC1B2MLILR_complex = 0; otherwise 0
   inputs: LYN_phosphorylated (activates), AgIgGFCGR1A_complex (activates), AgIgGFCGR2A_complex (activates), AgIgGFCGR3A_complex (activates), PTPN6 (inhibits), MHC1B2MLILR_complex (inhibits)
   https://reactome.org/content/detail/R-HSA-983705 https://reactome.org/content/detail/R-HSA-983695 https://reactome.org/content/detail/R-HSA-2029481 https://reactome.org/content/detail/R-HSA-2029485
- LYN_phosphorylated: level 1 if (BCR_complex = 1 or AllergenIgEFCERI_complex = 1) and sialic_acidCD22_complex = 0; otherwise 0
   inputs: BCR_complex (activates), sialic_acidCD22_complex (inhibits), AllergenIgEFCERI_complex (activates)
   https://reactome.org/content/detail/R-HSA-983705 https://reactome.org/content/detail/R-HSA-983695 https://reactome.org/content/detail/R-HSA-2730905 https://reactome.org/content/detail/R-HSA-2871837
- PI345P3_simple_molecule: level 1 if (PLCG = 1 or PLCB = 1 or PI3K = 1) and PI45P2_simple_molecule = 1 and PTEN = 0; otherwise 0
   inputs: PI45P2_simple_molecule (activates), PLCG (activates), PLCB (activates), PI3K (activates), PTEN (inhibits)
   PMID 34149728
   https://reactome.org/content/detail/R-HSA-983705 https://reactome.org/content/detail/R-HSA-983695 https://reactome.org/content/detail/R-HSA-2029485 https://reactome.org/content/detail/R-HSA-2871809
- BTK_phosphorylated: level 1 if BLNK_phosphorylated = 1 and PTPN6 = 0; otherwise 0
   inputs: BLNK_phosphorylated (activates), PTPN6 (inhibits)
   https://reactome.org/content/detail/R-HSA-983705 https://reactome.org/content/detail/R-HSA-983695
- DAG_simple_molecule: level 1 if (PLCG = 1 or PLCB = 1 or PI3K = 1) and PI45P2_simple_molecule = 1 and PTEN = 0; otherwise 0
   inputs: PI45P2_simple_molecule (activates), PLCG (activates), PLCB (activates), PI3K (activates), PTEN (inhibits)
   PMID 34149728
   https://reactome.org/content/detail/R-HSA-983705 https://reactome.org/content/detail/R-HSA-983695 https://reactome.org/content/detail/R-HSA-2029485 https://reactome.org/content/detail/R-HSA-2871809
- ca2_ion: level 1 if PIP3IP3R_complex = 1; otherwise 0
   inputs: PIP3IP3R_complex (activates)
   https://reactome.org/content/detail/R-HSA-983705 https://reactome.org/content/detail/R-HSA-983695 https://reactome.org/content/detail/R-HSA-2029485 https://reactome.org/content/detail/R-HSA-2871809
- RCAN: level 1 if CalmodulinCa2_complex = 1; otherwise 0
   inputs: CalmodulinCa2_complex (activates)
   https://reactome.org/content/detail/R-HSA-983705 https://reactome.org/content/detail/R-HSA-983695 https://reactome.org/content/detail/R-HSA-2871809
- B_Cell_ActivationSurvival_phenotype: level 1 if TNFSF13B_Secreted_molecules = 1 or NFATC123 = 1 or GLUT1 = 1 or IL1B = 1 or IL2 = 1 or IL4 = 1 or IL5 = 1 or IL10 = 1 or IL21 = 1; otherwise 0
   inputs: TNFSF13B_Secreted_molecules (activates), NFATC123 (activates), GLUT1 (activates), IL1B (activates), IL2 (activates), IL4 (activates), IL5 (activates), IL10 (activates), IL21 (activates)
- SOCS1: level 1 if SOCS2_rna = 1; otherwise 0
   inputs: SOCS2_rna (activates)
   https://reactome.org/content/detail/R-HSA-1266695
- STAT1_space_homodimer_phosphorylated: level 1 if STAT1_phosphorylated = 1; otherwise 0
   inputs: STAT1_phosphorylated (activates)
   https://reactome.org/content/detail/R-HSA-877300
- IP6K2_rna: level 1 if STAT1STAT2IRF9_complex_nucleus = 1; otherwise 0
   inputs: STAT1STAT2IRF9_complex_nucleus (activates)
- ISG20_rna: level 1 if STAT1STAT2IRF9_complex_nucleus = 1; otherwise 0
   inputs: STAT1STAT2IRF9_complex_nucleus (activates)
- ADAR_rna: level 1 if STAT1STAT2IRF9_complex_nucleus = 1; otherwise 0
   inputs: STAT1STAT2IRF9_complex_nucleus (activates)
- ISG15_rna: level 1 if STAT1STAT2IRF9_complex_nucleus = 1; otherwise 0
   inputs: STAT1STAT2IRF9_complex_nucleus (activates)
- OAS1_rna: level 1 if STAT1STAT2IRF9_complex_nucleus = 1 or STAT1_space_homodimer_phosphorylated = 1; otherwise 0
   inputs: STAT1STAT2IRF9_complex_nucleus (activates), STAT1_space_homodimer_phosphorylated (activates)
   https://reactome.org/content/detail/R-HSA-877300
- OAS2_rna: level 1 if STAT1STAT2IRF9_complex_nucleus = 1 or STAT1_space_homodimer_phosphorylated = 1; otherwise 0
   inputs: STAT1STAT2IRF9_complex_nucleus (activates), STAT1_space_homodimer_phosphorylated (activates)
   https://reactome.org/content/detail/R-HSA-877300
- OAS3_rna: level 1 if STAT1STAT2IRF9_complex_nucleus = 1 or STAT1_space_homodimer_phosphorylated = 1; otherwise 0
   inputs: STAT1STAT2IRF9_complex_nucleus (activates), STAT1_space_homodimer_phosphorylated (activates)
   https://reactome.org/content/detail/R-HSA-877300
- OASL_rna: level 1 if STAT1STAT2IRF9_complex_nucleus = 1 or STAT1_space_homodimer_phosphorylated = 1; otherwise 0
   inputs: STAT1STAT2IRF9_complex_nucleus (activates), STAT1_space_homodimer_phosphorylated (activates)
   https://reactome.org/content/detail/R-HSA-877300
- RSAD2_rna: level 1 if STAT1STAT2IRF9_complex_nucleus = 1 or CD40LGCD40_complex = 1 or TLR3dsRNAPolyIC_complex = 1 or TLR7ssRNA_complex = 1 or PRMT5 = 1; otherwise 0
   inputs: STAT1STAT2IRF9_complex_nucleus (activates), CD40LGCD40_complex (activates), TLR3dsRNAPolyIC_complex (activates), TLR7ssRNA_complex (activates), PRMT5 (activates)
   PMID 38156384, PMID 30671484, PMID 38156384
   https://reactome.org/content/detail/R-HSA-877300
- IFI35_rna: level 1 if STAT1STAT2IRF9_complex_nucleus = 1; otherwise 0
   inputs: STAT1STAT2IRF9_complex_nucleus (activates)
- IFIT2_rna: level 1 if STAT1STAT2IRF9_complex_nucleus = 1; otherwise 0
   inputs: STAT1STAT2IRF9_complex_nucleus (activates)
- IFIT3_rna: level 1 if STAT1STAT2IRF9_complex_nucleus = 1; otherwise 0
   inputs: STAT1STAT2IRF9_complex_nucleus (activates)
- IFIT5_rna: level 1 if STAT1STAT2IRF9_complex_nucleus = 1; otherwise 0
   inputs: STAT1STAT2IRF9_complex_nucleus (activates)
- MX1_rna: level 1 if STAT1STAT2IRF9_complex_nucleus = 1; otherwise 0
   inputs: STAT1STAT2IRF9_complex_nucleus (activates)
- MX2_rna: level 1 if STAT1STAT2IRF9_complex_nucleus = 1; otherwise 0
   inputs: STAT1STAT2IRF9_complex_nucleus (activates)
- IFITM1_rna: level 1 if STAT1STAT2IRF9_complex_nucleus = 1; otherwise 0
   inputs: STAT1STAT2IRF9_complex_nucleus (activates)
- IFITM2_rna: level 1 if STAT1STAT2IRF9_complex_nucleus = 1; otherwise 0
   inputs: STAT1STAT2IRF9_complex_nucleus (activates)
- IFITM3_rna: level 1 if STAT1STAT2IRF9_complex_nucleus = 1; otherwise 0
   inputs: STAT1STAT2IRF9_complex_nucleus (activates)
- GBP2_rna: level 1 if STAT1STAT2IRF9_complex_nucleus = 1 or STAT1_space_homodimer_phosphorylated = 1; otherwise 0
   inputs: STAT1STAT2IRF9_complex_nucleus (activates), STAT1_space_homodimer_phosphorylated (activates)
- XAF1_rna: level 1 if STAT1STAT2IRF9_complex_nucleus = 1; otherwise 0
   inputs: STAT1STAT2IRF9_complex_nucleus (activates)
- IFI6_rna: level 1 if STAT1STAT2IRF9_complex_nucleus = 1; otherwise 0
   inputs: STAT1STAT2IRF9_complex_nucleus (activates)
- BST2_rna: level 1 if STAT1STAT2IRF9_complex_nucleus = 1; otherwise 0
   inputs: STAT1STAT2IRF9_complex_nucleus (activates)
- IFIT1_rna: level 1 if STAT1STAT2IRF9_complex_nucleus = 1; otherwise 0
   inputs: STAT1STAT2IRF9_complex_nucleus (activates)
- EIF2AK2_rna: level 1 if STAT1STAT2IRF9_complex_nucleus = 1; otherwise 0
   inputs: STAT1STAT2IRF9_complex_nucleus (activates)
- HLAA_rna: level 1 if STAT1STAT2IRF9_complex_nucleus = 1 or STAT1_space_homodimer_phosphorylated = 1; otherwise 0
   inputs: STAT1STAT2IRF9_complex_nucleus (activates), STAT1_space_homodimer_phosphorylated (activates)
- HLAB_rna: level 1 if STAT1STAT2IRF9_complex_nucleus = 1 or STAT1_space_homodimer_phosphorylated = 1; otherwise 0
   inputs: STAT1STAT2IRF9_complex_nucleus (activates), STAT1_space_homodimer_phosphorylated (activates)
- HLAC_rna: level 1 if STAT1STAT2IRF9_complex_nucleus = 1 or STAT1_space_homodimer_phosphorylated = 1; otherwise 0
   inputs: STAT1STAT2IRF9_complex_nucleus (activates), STAT1_space_homodimer_phosphorylated (activates)
- HLAG_rna: level 1 if STAT1STAT2IRF9_complex_nucleus = 1 or STAT1_space_homodimer_phosphorylated = 1; otherwise 0
   inputs: STAT1STAT2IRF9_complex_nucleus (activates), STAT1_space_homodimer_phosphorylated (activates)
- HLAH_rna: level 1 if STAT1STAT2IRF9_complex_nucleus = 1 or STAT1_space_homodimer_phosphorylated = 1; otherwise 0
   inputs: STAT1STAT2IRF9_complex_nucleus (activates), STAT1_space_homodimer_phosphorylated (activates)
- IP6K2: level 1 if IP6K2_rna = 1; otherwise 0
   inputs: IP6K2_rna (activates)
- ISG20: level 1 if ISG20_rna = 1; otherwise 0
   inputs: ISG20_rna (activates)
- ADAR: level 1 if ADAR_rna = 1; otherwise 0
   inputs: ADAR_rna (activates)
- ISG15_Cell: level 1 if ISG15_rna = 1; otherwise 0
   inputs: ISG15_rna (activates)
- OAS1: level 1 if OAS1_rna = 1; otherwise 0
   inputs: OAS1_rna (activates)
   https://reactome.org/content/detail/R-HSA-877300
- OAS2: level 1 if OAS2_rna = 1; otherwise 0
   inputs: OAS2_rna (activates)
   https://reactome.org/content/detail/R-HSA-877300
- OAS3: level 1 if OAS3_rna = 1; otherwise 0
   inputs: OAS3_rna (activates)
   https://reactome.org/content/detail/R-HSA-877300
- OASL: level 1 if OASL_rna = 1; otherwise 0
   inputs: OASL_rna (activates)
   https://reactome.org/content/detail/R-HSA-877300
- RSAD2: level 1 if RSAD2_rna = 1; otherwise 0
   inputs: RSAD2_rna (activates)
   https://reactome.org/content/detail/R-HSA-877300
- IFI35: level 1 if IFI35_rna = 1; otherwise 0
   inputs: IFI35_rna (activates)
- IFIT2: level 1 if IFIT2_rna = 1; otherwise 0
   inputs: IFIT2_rna (activates)
- IFIT3: level 1 if IFIT3_rna = 1; otherwise 0
   inputs: IFIT3_rna (activates)
- IFIT5: level 1 if IFIT5_rna = 1; otherwise 0
   inputs: IFIT5_rna (activates)
- IFITM1: level 1 if IFITM1_rna = 1; otherwise 0
   inputs: IFITM1_rna (activates)
- IFITM2: level 1 if IFITM2_rna = 1; otherwise 0
   inputs: IFITM2_rna (activates)
- IFITM3: level 1 if IFITM3_rna = 1; otherwise 0
   inputs: IFITM3_rna (activates)
- IFI6: level 1 if IFI6_rna = 1; otherwise 0
   inputs: IFI6_rna (activates)
- IFIT1: level 1 if IFIT1_rna = 1; otherwise 0
   inputs: IFIT1_rna (activates)
- EIF2AK2: level 1 if EIF2AK2_rna = 1; otherwise 0
   inputs: EIF2AK2_rna (activates)
- STAT5_space_homodimer_phosphorylated: level 1 if STAT5AB_phosphorylated = 1; otherwise 0
   inputs: STAT5AB_phosphorylated (activates)
   https://reactome.org/content/detail/R-HSA-1266695
- CISH_rna: level 1 if STAT5_space_homodimer_phosphorylated = 1; otherwise 0
   inputs: STAT5_space_homodimer_phosphorylated (activates)
   https://reactome.org/content/detail/R-HSA-1266695
- SOCS1_rna: level 1 if STAT5_space_homodimer_phosphorylated = 1; otherwise 0
   inputs: STAT5_space_homodimer_phosphorylated (activates)
   https://reactome.org/content/detail/R-HSA-1266695
- SOCS2_rna: level 1 if STAT5_space_homodimer_phosphorylated = 1; otherwise 0
   inputs: STAT5_space_homodimer_phosphorylated (activates)
   https://reactome.org/content/detail/R-HSA-1266695
- IRF1_rna: level 1 if STAT1_space_homodimer_phosphorylated = 1 or STAT1STAT2IRF9_complex_nucleus = 1; otherwise 0
   inputs: STAT1_space_homodimer_phosphorylated (activates), STAT1STAT2IRF9_complex_nucleus (activates)
   https://reactome.org/content/detail/R-HSA-877300
- IRF5_rna: level 1 if STAT1_space_homodimer_phosphorylated = 1 or STAT1STAT2IRF9_complex_nucleus = 1; otherwise 0
   inputs: STAT1_space_homodimer_phosphorylated (activates), STAT1STAT2IRF9_complex_nucleus (activates)
   https://reactome.org/content/detail/R-HSA-877300
- IRF7_rna: level 1 if STAT1_space_homodimer_phosphorylated = 1 or STAT1STAT2IRF9_complex_nucleus = 1; otherwise 0
   inputs: STAT1_space_homodimer_phosphorylated (activates), STAT1STAT2IRF9_complex_nucleus (activates)
   https://reactome.org/content/detail/R-HSA-877300
- IRF9_rna: level 1 if STAT1_space_homodimer_phosphorylated = 1 or STAT1STAT2IRF9_complex_nucleus = 1; otherwise 0
   inputs: STAT1_space_homodimer_phosphorylated (activates), STAT1STAT2IRF9_complex_nucleus (activates)
   https://reactome.org/content/detail/R-HSA-877300
- IRF1_Cell: level 1 if IRF1_rna = 1; otherwise 0
   inputs: IRF1_rna (activates)
   https://reactome.org/content/detail/R-HSA-877300
- IRF5_Cell: level 1 if IRF5_rna = 1; otherwise 0
   inputs: IRF5_rna (activates)
   https://reactome.org/content/detail/R-HSA-877300
- MHC_Class_1_Activation_phenotype: level 1 if HLAA = 1 or HLAB = 1 or HLAC = 1 or HLAG = 1 or HLAH = 1 or TLR1TLR2CD14_complex = 1 or TLR2TLR6CD36_complex = 1 or LPSCD14TL4LY96_complex = 1 or IFNA_Secreted_molecules = 1 or IFNB1_Secreted_molecules = 1; otherwise 0
   inputs: HLAA (activates), HLAB (activates), HLAC (activates), HLAG (activates), HLAH (activates), TLR1TLR2CD14_complex (activates), TLR2TLR6CD36_complex (activates), LPSCD14TL4LY96_complex (activates), IFNA_Secreted_molecules (activates), IFNB1_Secreted_molecules (activates)
- IFI30_rna: level 1 if STAT1_space_homodimer_phosphorylated = 1; otherwise 0
   inputs: STAT1_space_homodimer_phosphorylated (activates)
   https://reactome.org/content/detail/R-HSA-877300
- IFI30: level 1 if IFI30_rna = 1; otherwise 0
   inputs: IFI30_rna (activates)
   https://reactome.org/content/detail/R-HSA-877300
- STAT1_space_homodimer_empty: level 1 if STAT1_space_homodimer_phosphorylated = 1 and PTPN2_nucleus = 1; otherwise 0
   inputs: STAT1_space_homodimer_phosphorylated (activates), PTPN2_nucleus (activates)
   https://reactome.org/content/detail/R-HSA-877300
- PTPN2_nucleus: level 1 if PTPN2_Cell = 1; otherwise 0
   inputs: PTPN2_Cell (activates)
- HLADRB4_rna: level 1 if STAT1_space_homodimer_phosphorylated = 1; otherwise 0
   inputs: STAT1_space_homodimer_phosphorylated (activates)
   https://reactome.org/content/detail/R-HSA-877300
- HLADRA_rna: level 1 if STAT1_space_homodimer_phosphorylated = 1; otherwise 0
   inputs: STAT1_space_homodimer_phosphorylated (activates)
   https://reactome.org/content/detail/R-HSA-877300
- HLADQA1_rna: level 1 if STAT1_space_homodimer_phosphorylated = 1; otherwise 0
   inputs: STAT1_space_homodimer_phosphorylated (activates)
   https://reactome.org/content/detail/R-HSA-877300
- HLADQA2_rna: level 1 if STAT1_space_homodimer_phosphorylated = 1; otherwise 0
   inputs: STAT1_space_homodimer_phosphorylated (activates)
   https://reactome.org/content/detail/R-HSA-877300
- MHC_Class_2_Activation_phenotype: level 1 if HLADRB4 = 1 or HLADRA = 1 or HLADQA1 = 1 or HLADQA2 = 1 or IFNA_Secreted_molecules = 1 or IFNG = 1 or IFNB1_Secreted_molecules = 1; otherwise 0
   inputs: HLADRB4 (activates), HLADRA (activates), HLADQA1 (activates), HLADQA2 (activates), IFNA_Secreted_molecules (activates), IFNG (activates), IFNB1_Secreted_molecules (activates)
- NCAM1_rna: level 1 if STAT1_space_homodimer_phosphorylated = 1; otherwise 0
   inputs: STAT1_space_homodimer_phosphorylated (activates)
   https://reactome.org/content/detail/R-HSA-877300
- PML_rna: level 1 if STAT1_space_homodimer_phosphorylated = 1; otherwise 0
   inputs: STAT1_space_homodimer_phosphorylated (activates)
   https://reactome.org/content/detail/R-HSA-877300
- SP100_rna: level 1 if STAT1_space_homodimer_phosphorylated = 1; otherwise 0
   inputs: STAT1_space_homodimer_phosphorylated (activates)
   https://reactome.org/content/detail/R-HSA-877300
- FCGR1A_rna: level 1 if STAT1_space_homodimer_phosphorylated = 1; otherwise 0
   inputs: STAT1_space_homodimer_phosphorylated (activates)
   https://reactome.org/content/detail/R-HSA-877300
- FCGR1BP_rna: level 1 if STAT1_space_homodimer_phosphorylated = 1; otherwise 0
   inputs: STAT1_space_homodimer_phosphorylated (activates)
   https://reactome.org/content/detail/R-HSA-877300
- MT2A_rna: level 1 if STAT1_space_homodimer_phosphorylated = 1; otherwise 0
   inputs: STAT1_space_homodimer_phosphorylated (activates)
   https://reactome.org/content/detail/R-HSA-877300
- GBP4_rna: level 1 if STAT1_space_homodimer_phosphorylated = 1; otherwise 0
   inputs: STAT1_space_homodimer_phosphorylated (activates)
   https://reactome.org/content/detail/R-HSA-877300
- GBP5_rna: level 1 if STAT1_space_homodimer_phosphorylated = 1; otherwise 0
   inputs: STAT1_space_homodimer_phosphorylated (activates)
   https://reactome.org/content/detail/R-HSA-877300
- GBP6_rna: level 1 if STAT1_space_homodimer_phosphorylated = 1; otherwise 0
   inputs: STAT1_space_homodimer_phosphorylated (activates)
   https://reactome.org/content/detail/R-HSA-877300
- GBP3_rna: level 1 if STAT1_space_homodimer_phosphorylated = 1; otherwise 0
   inputs: STAT1_space_homodimer_phosphorylated (activates)
   https://reactome.org/content/detail/R-HSA-877300
- GBP1_rna: level 1 if STAT1_space_homodimer_phosphorylated = 1; otherwise 0
   inputs: STAT1_space_homodimer_phosphorylated (activates)
   https://reactome.org/content/detail/R-HSA-877300
- TRIM5_rna: level 1 if STAT1_space_homodimer_phosphorylated = 1; otherwise 0
   inputs: STAT1_space_homodimer_phosphorylated (activates)
   https://reactome.org/content/detail/R-HSA-877300
- TRIM6_rna: level 1 if STAT1_space_homodimer_phosphorylated = 1; otherwise 0
   inputs: STAT1_space_homodimer_phosphorylated (activates)
   https://reactome.org/content/detail/R-HSA-877300
- TRIM14_rna: level 1 if STAT1_space_homodimer_phosphorylated = 1; otherwise 0
   inputs: STAT1_space_homodimer_phosphorylated (activates)
   https://reactome.org/content/detail/R-HSA-877300
- TRIM22_rna: level 1 if STAT1_space_homodimer_phosphorylated = 1; otherwise 0
   inputs: STAT1_space_homodimer_phosphorylated (activates)
   https://reactome.org/content/detail/R-HSA-877300
- TRIM25_rna: level 1 if STAT1_space_homodimer_phosphorylated = 1; otherwise 0
   inputs: STAT1_space_homodimer_phosphorylated (activates)
   https://reactome.org/content/detail/R-HSA-877300
- TRIM34_rna: level 1 if STAT1_space_homodimer_phosphorylated = 1; otherwise 0
   inputs: STAT1_space_homodimer_phosphorylated (activates)
   https://reactome.org/content/detail/R-HSA-877300
- TRIM5: level 1 if TRIM5_rna = 1; otherwise 0
   inputs: TRIM5_rna (activates)
   https://reactome.org/content/detail/R-HSA-877300
- TRIM6: level 1 if TRIM6_rna = 1; otherwise 0
   inputs: TRIM6_rna (activates)
   https://reactome.org/content/detail/R-HSA-877300
- TRIM14: level 1 if TRIM14_rna = 1; otherwise 0
   inputs: TRIM14_rna (activates)
   https://reactome.org/content/detail/R-HSA-877300
- TRIM21: level 1 if STAT1_space_homodimer_phosphorylated = 1 or TLR3dsRNAPolyIC_complex = 1; otherwise 0
   inputs: STAT1_space_homodimer_phosphorylated (activates), TLR3dsRNAPolyIC_complex (activates)
   PMID 30671484
   https://reactome.org/content/detail/R-HSA-877300
- TRIM22: level 1 if TRIM22_rna = 1; otherwise 0
   inputs: TRIM22_rna (activates)
   https://reactome.org/content/detail/R-HSA-877300
- TRIM25: level 1 if TRIM25_rna = 1; otherwise 0
   inputs: TRIM25_rna (activates)
   https://reactome.org/content/detail/R-HSA-877300
- TRIM34: level 1 if TRIM34_rna = 1; otherwise 0
   inputs: TRIM34_rna (activates)
   https://reactome.org/content/detail/R-HSA-877300
- TIRAP: level 1 if LPSCD14TL4LY96_complex = 1 or TLR1TLR2CD14_complex = 1 or TLR2TLR6CD36_complex = 1; otherwise 0
   inputs: LPSCD14TL4LY96_complex (activates), TLR1TLR2CD14_complex (activates), TLR2TLR6CD36_complex (activates)
   https://reactome.org/content/detail/R-HSA-181438 https://reactome.org/content/detail/R-HSA-168179 https://reactome.org/content/detail/R-HSA-168188 https://reactome.org/content/detail/R-HSA-166016 https://reactome.org/content/detail/R-HSA-168898
- EIF2AK2_space_homodimer: level 1 if (TARBP2_phosphorylated = 1 or ADAR1_space_homodimer = 1 or ISG15_Cell_active = 1 or LPSCD14TL4LY96_complex = 1) and EIF2AK2 = 1 or EIF2AK2_space_homodimer = 1; otherwise 0
   inputs: EIF2AK2 (activates), TARBP2_phosphorylated (activates), ADAR1_space_homodimer (activates), ISG15_Cell_active (activates), LPSCD14TL4LY96_complex (activates), EIF2AK2_space_homodimer (activates)
   PMID 30671484
   https://reactome.org/content/detail/R-HSA-9833482 https://reactome.org/content/detail/R-HSA-9833482
- PTPN2_phosphorylated: level 1 if PTPN2_Cell = 1 and EIF2AK2_space_homodimer = 1; otherwise 0
   inputs: PTPN2_Cell (activates), EIF2AK2_space_homodimer (activates)
   https://reactome.org/content/detail/R-HSA-9833482
- ADAR1_space_homodimer: level 1 if ADAR = 1; otherwise 0
   inputs: ADAR (activates)
- MAP2K6_phosphorylated: level 1 if EIF2AK2_space_homodimer = 1 or MAP3K5_phosphorylated = 1 or MAP3K7_phosphorylated = 1; otherwise 0
   inputs: EIF2AK2_space_homodimer (activates), MAP3K5_phosphorylated (activates), MAP3K7_phosphorylated (activates)
   https://reactome.org/content/detail/R-HSA-9833482 https://reactome.org/content/detail/R-HSA-975138
- STAT4_space_homodimer_phosphorylated: level 1 if STAT4_phosphorylated = 1; otherwise 0
   inputs: STAT4_phosphorylated (activates)
- ISG15_Cell_active: level 1 if (UBE2L6 = 1 or HERC5 = 1) and ISG15_Cell = 1 and UBA7 = 0; otherwise 0
   inputs: ISG15_Cell (activates), UBE2L6 (activates), HERC5 (activates), UBA7 (inhibits)
   https://reactome.org/content/detail/R-HSA-1169408 https://reactome.org/content/detail/R-HSA-936440 https://reactome.org/content/detail/R-HSA-1169408
- TICAM2: level 1 if LPSCD14TL4LY96_complex = 1; otherwise 0
   inputs: LPSCD14TL4LY96_complex (activates)
   https://reactome.org/content/detail/R-HSA-166016 https://reactome.org/content/detail/R-HSA-168898
- MAP2K3_phosphorylated: level 1 if MAP3K5_phosphorylated = 1 or MAP3K7_phosphorylated = 1; otherwise 0
   inputs: MAP3K5_phosphorylated (activates), MAP3K7_phosphorylated (activates)
   https://reactome.org/content/detail/R-HSA-975138 https://reactome.org/content/detail/R-HSA-975871
- Regulated_Necrosis_phenotype: level 1 if RIPK3 = 1; otherwise 0
   inputs: RIPK3 (activates)
- FADD_phosphorylated: level 1 if (TRADD = 1 or FASLFASR_complex = 1 or TRAILTRAILR_complex = 1 or MAVS = 1 or RIPK1_Cell_active = 1) and RIPK3 = 0; otherwise 0
   inputs: RIPK3 (inhibits), TRADD (activates), FASLFASR_complex (activates), TRAILTRAILR_complex (activates), MAVS (activates), RIPK1_Cell_active (activates)
   PMID 36362017
   https://reactome.org/content/detail/R-HSA-168164 https://reactome.org/content/detail/R-HSA-937061
- Apoptosis_phenotype: level 1 if (CASP3 = 1 or CASP7 = 1 or LMNB1 = 1) and GADD45B_rna = 0 and BCL2A1_rna = 0 and BCL2_rna = 0 and BCL2L1_rna = 0 and RRM2_rna = 0 and CDKN1A_rna = 0 and SESN1_rna = 0; otherwise 0
   inputs: GADD45B_rna (inhibits), BCL2A1_rna (inhibits), BCL2_rna (inhibits), BCL2L1_rna (inhibits), RRM2_rna (inhibits), CDKN1A_rna (inhibits), SESN1_rna (inhibits), CASP3 (activates), CASP7 (activates), LMNB1 (activates)
- CD40: level 1 if CD40_rna = 1; otherwise 0
   inputs: CD40_rna (activates)
- PLCB: level 1 if XCL1XCL2XCR1_complex = 1 or GNAI = 1; otherwise 0
   inputs: XCL1XCL2XCR1_complex (activates), GNAI (activates)
- AKT: level 1 if PI345P3_simple_molecule = 1 and PPP2R1A = 0; otherwise 0
   inputs: PI345P3_simple_molecule (activates), PPP2R1A (inhibits)
   https://reactome.org/content/detail/R-HSA-983705 https://reactome.org/content/detail/R-HSA-2730905
- RIGI: level 1 if (dsRNA_simple_molecule = 1 or TRIM25 = 1) and ISG15_Cell = 0 and UBE2L6 = 0; otherwise 0
   inputs: dsRNA_simple_molecule (activates), TRIM25 (activates), ISG15_Cell (inhibits), UBE2L6 (inhibits)
   PMID 30193849
   https://reactome.org/content/detail/R-HSA-936440
- IFIH1: level 1 if (dsRNA_simple_molecule = 1 or TRIM25 = 1) and UBE2L6 = 0 and NLRC5 = 0; otherwise 0
   inputs: dsRNA_simple_molecule (activates), UBE2L6 (inhibits), TRIM25 (activates), NLRC5 (inhibits)
   PMID 30193849
   https://reactome.org/content/detail/R-HSA-936440